Type: protein
Organism: Homo sapiens

Curated causal relations that act on it:
- OTULIN (Ubiquitin thioesterase otulin) up-regulates the quantity of [this protein] by cleavage.
  Evidence (PMID 26235645; Homo sapiens, HeLa cell): Here we provide data suggesting that two of the four mammalian ubiquitin precursors, UBA52 and UBA80, are processed mostly post-translationally whereas the other two, UBB and [this protein], probably undergo a combination of co- and post-translational processing. Using an unbiased biochemical approach we found that UCHL3, USP9X, USP7, USP5 and Otulin/Gumby/FAM105b are by far the most active DUBs acting on these precursors.
- UCHL1 (Ubiquitin carboxyl-terminal hydrolase isozyme L1) up-regulates the quantity of [this protein] by cleavage.
  Evidence (PMID 9521656; Homo sapiens): These data suggest that the physiological role of UCH is to hydrolyze small adducts of ubiquitin and to generate free monomeric ubiquitin from ubiquitin proproteins, but not to deubiquitinate ubiquitin-protein conjugates or disassemble polyubiquitin chains
- USP5 (Ubiquitin carboxyl-terminal hydrolase 5) up-regulates the quantity of [this protein] by cleavage.
  Evidence (PMID 26235645; Homo sapiens, HeLa cell): Here we provide data suggesting that two of the four mammalian ubiquitin precursors, UBA52 and UBA80, are processed mostly post-translationally whereas the other two, UBB and [this protein], probably undergo a combination of co- and post-translational processing. Using an unbiased biochemical approach we found that UCHL3, USP9X, USP7, USP5 and Otulin/Gumby/FAM105b are by far the most active DUBs acting on these precursors.
- PINK1 (Serine/threonine-protein kinase PINK1, mitochondrial) up-regulates the activity of [this protein] by phosphorylation at Ser65 (DYNIQKEsTLHLVLR).
  Evidence (PMID 24784582; Homo sapiens, neuron): Ubiquitin is phosphorylated by PINK1 to activate parkin PINK1 phosphorylated ubiquitin at Ser65 both in vitro and in cells

Regulated entity: UBC
Identifier: P0CG48
Protein name: Polyubiquitin-C